Pathway: CTP biosynthesis via de novo pathway
Organism: Leptospira interrogans serogroup Icterohaemorrhagiae serovar copenhageni (strain Fiocruz L1-130)

Class: Pyrimidine metabolism

Sub-pathway: UDP from UMP (UMPK route)
Step 1 of 1: Uridylate kinase, gene pyrH (LIC_10852), UniProt Q72U12, EC 2.7.4.22
  UMP + ATP = UDP + ADP [RHEA:24400]
  Regulation: Inhibited by UTP.
  Location: Cytoplasm
  Function: Catalyzes the reversible phosphorylation of UMP to UDP.
  Evidence for the pathway: by sequence model

Sub-pathway: CTP from UDP
Step 2 of 2: CTP synthase, gene pyrG (LIC_11540), UniProt Q72S46, EC 6.3.4.2
  UTP + L-glutamine + ATP + H2O = CTP + L-glutamate + ADP + phosphate + 2 H(+) [RHEA:26426]
  L-glutamine + H2O = L-glutamate + NH4(+) [RHEA:15889]
  UTP + NH4(+) + ATP = CTP + ADP + phosphate + 2 H(+) [RHEA:16597]
  Regulation: Allosterically activated by GTP, when glutamine is the substrate; GTP has no effect on the reaction when ammonia is the substrate. The allosteric effector GTP functions by stabilizing the protein conformation that binds the tetrahedral intermediate(s) formed during glutamine hydrolysis. Inhibited by the product CTP, via allosteric rather than competitive inhibition.
  Function: Catalyzes the ATP-dependent amination of UTP to CTP with either L-glutamine or ammonia as the source of nitrogen. Regulates intracellular CTP levels through interactions with the four ribonucleotide triphosphates.
  Evidence for the pathway: by sequence model
